Hydroxyurea
Homo sapiens, Comparative Toxicogenomics Database, MeSH D006918

Hydroxyurea results in decreased expression of mRNA:
- ATXN1, BLM, BTG3, CCDC51, CLN8, COA7, CPT2, E2F1, FOXJ2, FZD1, GRPEL1, HBP1, INTS15, ISG20L2, KIF20A, LHX2, LRRC47, MPZL1, MRM2, MSH6, PELO, PUS3, RAP2B, RNF113A, SLBP, SLC1A5, TFEC, TIPIN, TMEM185B, TOR1A, TRIM32, TRIM38, UTP3, ZBED1, ZBTB24, ZNF232, ZNF45, ZNF544 (PMID 24211769)
- ATP6V0A2, GRIN1, LPO, MTOR, NFE2L2, NFKB1, OLIG2, SLC6A4 (PMID 34748853)
- CEMIP2, ERRFI1, LIPH, MXI1, MYO1E, RNF24, SMIM14, ZNF280C (PMID 33770205)
- BORA, CDCA8, CKS2, KPNA2, PRC1, PSRC1, UBE2C (PMID 17374387)

Hydroxyurea results in increased expression of mRNA:
- BLM, DDB2, GADD45A, HSPA8, MDM2, NFKB1, NFKBIA, PCNA, RRM2B, SGK1, TNFRSF10B, TRIAP1, XPC (PMID 18647660)
- BTG2, GDF15, PHLDA3, PPM1D, PRKAB1, RGS16, SESN1 (PMID 24211769)
- BAX, CCNG1, CDKN1A, FAS (PMID 16005713)
- CDK5R1, E2F8, TMEM250, ZFY (PMID 33770205)
- POLH (PMID 25125662)
- RAD51C (PMID 27825931)

Hydroxyurea results in increased expression of protein:
- CCNA2, CCNB1, CCND1, CCND2, CCND3, CCNE1 (PMID 11468187)
- CDKN1A, CDKN1B, CDKN2A (PMID 10961388)
- EPO (PMID 19724057)
- GEN1 (PMID 24980922)
- H2AX (PMID 25130544)
- TP53 (PMID 10978678)

Hydroxyurea results in increased phosphorylation of protein:
- CHEK1, CHEK2, H2AX, TP53 (PMID 32466334)
- ATM (PMID 31597699)

Hydroxyurea results in increased expression of protein modified form:
- CHEK2, CHEK1, H2AX (PMID 21840268)
- TP53 (PMID 25125662)

Hydroxyurea results in decreased expression of protein:
- EDN3 (PMID 15020278)
- NOTCH1 (PMID 31597699)

Hydroxyurea results in increased expression of protein mutant form:
- MECOM, RUNX1 (PMID 16532439)

Hydroxyurea results in increased activity of protein:
- CASP3 (PMID 10697531)

Hydroxyurea results in increased cleavage of protein:
- CASP3 (PMID 16005713)

Hydroxyurea affects the expression of mRNA:
- CSTA (PMID 27825931)

Hydroxyurea results in decreased phosphorylation of protein:
- PLK1 (PMID 31597699)

Hydroxyurea results in increased secretion of protein:
- TNF (PMID 14965870)

Hydroxyurea affects the localization of protein:
- TPP2 (PMID 20643100)

Interactions in context:
- Hydroxyurea inhibits the reaction [L 708714 binds to ALOX5 protein] (PMID 7577949)
- Doxorubicin inhibits the reaction [Nocodazole inhibits the reaction [Hydroxyurea results in increased phosphorylation of ATM protein]] (PMID 31597699)
- Nocodazole inhibits the reaction [Hydroxyurea results in increased phosphorylation of ATM protein] (PMID 31597699)
- [4-cyclohexylmethoxy-5-nitrosopyrimidine-2,6-diamine results in decreased activity of ATR] which results in increased susceptibility to Hydroxyurea (PMID 21730979)
- Caffeine inhibits the reaction [Hydroxyurea promotes the reaction [ATR protein results in increased phosphorylation of and results in increased activity of CHEK1 protein]] (PMID 18158334)
- Bucladesine promotes the reaction [Hydroxyurea results in increased activity of CASP3 protein] (PMID 10697531)
- Caffeine promotes the reaction [[Doxorubicin co-treated with Nocodazole co-treated with Hydroxyurea] results in increased cleavage of CASP3 protein] (PMID 31597699)
- [Doxorubicin co-treated with Nocodazole co-treated with Hydroxyurea] results in increased cleavage of CASP3 protein (PMID 31597699)
- Hydroxyurea promotes the reaction [Valproic Acid results in increased cleavage of CASP3 protein] (PMID 17653085)
- [Nocodazole co-treated with Hydroxyurea] results in increased cleavage of CASP3 protein (PMID 31597699)
- NOTCH1 protein mutant form inhibits the reaction [Caffeine promotes the reaction [[Doxorubicin co-treated with Nocodazole co-treated with Hydroxyurea] results in increased cleavage of CASP3 protein]] (PMID 31597699)
- Hydroxyurea inhibits the reaction [trichostatin A results in increased expression of CDKN1A protein] (PMID 17653085)
- Hydroxyurea inhibits the reaction [Valproic Acid results in increased expression of CDKN1A protein] (PMID 17653085)
- [Valproic Acid co-treated with Hydroxyurea] results in increased expression of CDKN1A mRNA (PMID 17653085)
- [Valproic Acid co-treated with Hydroxyurea] results in increased expression of CDKN1B mRNA (PMID 17653085)
- Hydroxyurea inhibits the reaction [Azacitidine results in decreased methylation of CDKN2A gene] (PMID 17686055)
- Hydroxyurea inhibits the reaction [Decitabine results in decreased methylation of CDKN2A gene] (PMID 17686055)
- DCLRE1C results in increased susceptibility to Hydroxyurea (PMID 21785230)
- DNMT1 protein affects the susceptibility to Hydroxyurea (PMID 17991895)
- [Arsenic Trioxide results in decreased activity of FANCD2 protein] which results in increased susceptibility to Hydroxyurea (PMID 25092648)
- [monomethylarsonic acid results in decreased activity of FANCD2 protein] which results in increased susceptibility to Hydroxyurea (PMID 25092648)
- Hydroxyurea promotes the reaction [Valproic Acid results in decreased expression of HDAC2 protein] (PMID 17653085)
- Hydroxyurea inhibits the reaction [Azacitidine results in decreased methylation of MAGEA1 gene] (PMID 17686055)
- Hydroxyurea inhibits the reaction [Decitabine results in decreased methylation of MAGEA1 gene] (PMID 17686055)
- Doxorubicin inhibits the reaction [Nocodazole promotes the reaction [Hydroxyurea results in decreased expression of NOTCH1 protein]] (PMID 31597699)
- Nocodazole promotes the reaction [Hydroxyurea results in decreased expression of NOTCH1 protein] (PMID 31597699)
- Doxorubicin affects the reaction [[Hydroxyurea co-treated with Nocodazole] affects the expression of and affects the phosphorylation of PLK1 protein] (PMID 31597699)
- [Hydroxyurea co-treated with Nocodazole] affects the expression of and affects the phosphorylation of PLK1 protein (PMID 31597699)
- SLC14A1 protein results in increased uptake of Hydroxyurea (PMID 21256917)
- SLC14A2 protein results in increased uptake of Hydroxyurea (PMID 21256917)
- SLC22A4 protein results in increased uptake of Hydroxyurea (PMID 21256917)
- SLC22A5 protein results in increased uptake of Hydroxyurea (PMID 21256917)
- SLCO1A2 protein results in increased uptake of Hydroxyurea (PMID 21256917)
- SLCO1B1 protein results in increased uptake of Hydroxyurea (PMID 21256917)
- naringin inhibits the reaction [SLCO1B3 protein results in increased uptake of Hydroxyurea] (PMID 21256917)
- Rifampin inhibits the reaction [SLCO1B3 protein results in increased uptake of Hydroxyurea] (PMID 21256917)
- SLCO1B3 protein results in increased uptake of Hydroxyurea (PMID 21256917)
- Hydroxyurea promotes the reaction [SNCA protein mutant form results in increased susceptibility to ferrous chloride] (PMID 14535945)
- Hydroxyurea promotes the reaction [SNCA protein mutant form results in increased susceptibility to Iron] (PMID 14535945)
- Hydroxyurea promotes the reaction [Valproic Acid results in increased expression of TRADD protein] (PMID 17653085)
- XRCC4 results in decreased susceptibility to Hydroxyurea (PMID 21785230)

Effects on cell and tissue processes:
- Hydroxyurea results in increased apoptotic DNA fragmentation, in Erythroid Precursor Cells, Cell Line, Tumor (PMID 9261566)
- [Doxorubicin co-treated with Nocodazole co-treated with Hydroxyurea] affects apoptotic process, in HaCaT Cells, Cell Line, Transformed (PMID 31597699)
- Hydroxyurea promotes the reaction [Valproic Acid results in increased apoptotic process], in Skin, Cell Line, Tumor (PMID 17653085)
- Hydroxyurea results in increased apoptotic process, in Mesenchymal Stem Cells, Cells, Cultured (PMID 20723315)
- Hydroxyurea results in increased apoptotic process, in Erythroid Precursor Cells, Cell Line, Tumor (PMID 9261566)
- Hydroxyurea results in increased apoptotic process, in Colon, Cell Line, Tumor (PMID 14634278)
- Hydroxyurea results in increased apoptotic process, in Skin, Cell Line, Tumor (PMID 17653085)
- Hydroxyurea results in increased apoptotic process, in HeLa Cells (PMID 20386692)
- Hydroxyurea results in increased apoptotic process, in Bone Marrow Cells, Cell Line, Tumor (PMID 34665271)
- [Nocodazole co-treated with Hydroxyurea] affects apoptotic process, in HaCaT Cells, Cell Line, Transformed (PMID 31597699)
- Hydroxyurea affects ATP metabolic process, in Induced Pluripotent Stem Cells (PMID 32949729)
- Hydroxyurea affects ATP metabolic process, in Neural Stem Cells (PMID 32949729)
- [Hydroxyurea affects ATP metabolic process] which results in decreased abundance of Adenosine Triphosphate, in Induced Pluripotent Stem Cells (PMID 32949729)
- [Hydroxyurea affects ATP metabolic process] which results in decreased abundance of Adenosine Triphosphate, in Neural Stem Cells (PMID 32949729)
- Hydroxyurea affects cell cycle, in Skin, Cell Line, Tumor (PMID 17653085)
- Hydroxyurea results in decreased cell cycle, in HL-60 Cells (PMID 17686055)
- Hydroxyurea results in decreased cell cycle, in Stomach, Cell Line, Tumor (PMID 9858922)
- Hydroxyurea promotes the reaction [trichostatin A results in increased cell death], in Skin, Cell Line, Tumor (PMID 17653085)
- Hydroxyurea results in increased cell death, in Cells, Cultured (PMID 10470093)
- Hydroxyurea results in increased cell death (PMID 12708945)
- Hydroxyurea results in increased cell death, in Blood, Cell Line, Tumor (PMID 27099147)
- Hydroxyurea results in increased cell differentiation, in Cell Line, Tumor (PMID 2457505)
- Hydroxyurea results in increased cell differentiation, in HL-60 Cells (PMID 3312841)
- Hydroxyurea results in decreased cell population proliferation, in Mesenchymal Stem Cells, Cells, Cultured (PMID 20723315)
- Hydroxyurea results in decreased cell population proliferation, in Leukocytes, Mononuclear (PMID 15990570)
- Hydroxyurea results in decreased cell population proliferation, in Embryo, Mammalian, Stem Cells (PMID 31711903)
- Hydroxyurea affects cellular calcium ion homeostasis, in Neurons, Cell Line, Tumor (PMID 34748853)
- [Hydroxyurea affects cellular calcium ion homeostasis] which results in increased abundance of Calcium, in Neurons, Cell Line, Tumor (PMID 34748853)
- Hydroxyurea results in increased cellular metabolic process, in Neurons, Cell Line, Tumor (PMID 34748853)
- Hydroxyurea results in increased cellular response to DNA damage stimulus, in HL-60 Cells (PMID 25130544)
- Hydroxyurea results in increased cellular senescence, in K562 Cells (PMID 10961388)
- Hydroxyurea results in increased cellular senescence, in Foreskin, Fibroblasts, Cell Line (PMID 10978678)
- [cyanoginosin LR co-treated with Cytarabine co-treated with Hydroxyurea] results in increased DNA catabolic process, in Hep G2 Cells (PMID 12467660)
- Hydroxyurea results in increased DNA catabolic process, in HL-60 Cells (PMID 3312841)
- Hydroxyurea inhibits the reaction [Azacitidine results in decreased DNA methylation], in HL-60 Cells (PMID 17686055)
- Hydroxyurea inhibits the reaction [Decitabine results in decreased DNA methylation], in HL-60 Cells (PMID 17686055)
- Hydroxyurea results in increased DNA methylation, in Cell Line, Tumor (PMID 2457505)
- Hydroxyurea results in decreased DNA replication, in Neuroglia, Cell Line, Tumor (PMID 25125662)
- [Hydroxyurea affects mitotic cell cycle process] which results in increased G1/S transition of mitotic cell cycle, in HaCaT Cells (PMID 31597699)
- [Hydroxyurea affects mitotic cell cycle process] which results in increased G1/S transition of mitotic cell cycle, in Epithelial Cells, Cell Line, Tumor (PMID 31597699)
- [Hydroxyurea affects mitotic cell cycle process] which results in increased G1/S transition of mitotic cell cycle, in Hypopharynx, Epithelial Cells, Cell Line, Tumor (PMID 31597699)
- [Hydroxyurea affects mitotic cell cycle process] which results in increased G1/S transition of mitotic cell cycle, in HeLa Cells (PMID 31597699)
- [Hydroxyurea affects mitotic cell cycle process] which results in increased G1/S transition of mitotic cell cycle, in HaCaT Cells, Cell Line, Transformed (PMID 31597699)
- Nocodazole inhibits the reaction [[Hydroxyurea affects mitotic cell cycle process] which results in increased G1/S transition of mitotic cell cycle], in HaCaT Cells, Cell Line, Transformed (PMID 31597699)
- [Nocodazole inhibits the reaction [[Hydroxyurea affects mitotic cell cycle process] which results in increased G1/S transition of mitotic cell cycle]] which results in decreased expression of NOTCH1 protein, in HaCaT Cells, Cell Line, Transformed (PMID 31597699)
- [Nocodazole inhibits the reaction [[Hydroxyurea affects mitotic cell cycle process] which results in increased G1/S transition of mitotic cell cycle]] which results in increased phosphorylation of PLK1 protein, in HaCaT Cells, Cell Line, Transformed (PMID 31597699)
- Hydroxyurea results in increased hemoglobin biosynthetic process, in K562 Cells (PMID 29447985)
- Hydroxyurea results in increased mitotic cell cycle, in HeLa Cells (PMID 20386692)
- Caffeine inhibits the reaction [[[Nocodazole co-treated with Hydroxyurea co-treated with Doxorubicin] affects mitotic cell cycle process] which results in increased mitotic G2 phase], in HaCaT Cells, Cell Line, Transformed (PMID 31597699)
- [Caffeine inhibits the reaction [[[Nocodazole co-treated with Hydroxyurea co-treated with Doxorubicin] affects mitotic cell cycle process] which results in increased mitotic G2 phase]] which results in decreased expression of NOTCH1 protein, in HaCaT Cells, Cell Line, Transformed (PMID 31597699)
- [Caffeine inhibits the reaction [[[Nocodazole co-treated with Hydroxyurea co-treated with Doxorubicin] affects mitotic cell cycle process] which results in increased mitotic G2 phase]] which results in increased phosphorylation of PLK1 protein, in HaCaT Cells, Cell Line, Transformed (PMID 31597699)
- Hydroxyurea affects mitotic cell cycle process, in HaCaT Cells (PMID 31597699)
- Hydroxyurea affects mitotic cell cycle process, in Epithelial Cells, Cell Line, Tumor (PMID 31597699)
- Hydroxyurea affects mitotic cell cycle process, in Hypopharynx, Epithelial Cells, Cell Line, Tumor (PMID 31597699)
- Hydroxyurea affects mitotic cell cycle process, in HeLa Cells (PMID 31597699)
- Hydroxyurea affects mitotic cell cycle process, in HaCaT Cells, Cell Line, Transformed (PMID 31597699)
- [Nocodazole co-treated with Hydroxyurea co-treated with Doxorubicin] affects mitotic cell cycle process, in HaCaT Cells, Cell Line, Transformed (PMID 31597699)
- [[Nocodazole co-treated with Hydroxyurea co-treated with Doxorubicin] affects mitotic cell cycle process] which results in increased mitotic G2 phase, in HaCaT Cells, Cell Line, Transformed (PMID 31597699)
- [[[Nocodazole co-treated with Hydroxyurea co-treated with Doxorubicin] affects mitotic cell cycle process] which results in increased mitotic G2 phase] which results in decreased phosphorylation of PLK1 protein, in HaCaT Cells, Cell Line, Transformed (PMID 31597699)
- [[[Nocodazole co-treated with Hydroxyurea co-treated with Doxorubicin] affects mitotic cell cycle process] which results in increased mitotic G2 phase] which results in increased expression of NOTCH1 protein, in HaCaT Cells, Cell Line, Transformed (PMID 31597699)
- Hydroxyurea results in increased negative regulation of ATP biosynthetic process, in Induced Pluripotent Stem Cells, Cell Line (PMID 33147516)
- Hydroxyurea results in increased negative regulation of cell population proliferation, in Induced Pluripotent Stem Cells (PMID 32949729)
- 7-hydroxystaurosporine inhibits the reaction [Hydroxyurea results in increased negative regulation of mitotic cell cycle], in HeLa Cells (PMID 21840268)
- 7-hydroxystaurosporine inhibits the reaction [Hydroxyurea results in increased negative regulation of mitotic cell cycle], in MCF-7 Cells (PMID 21840268)
- 7-hydroxystaurosporine inhibits the reaction [Hydroxyurea results in increased negative regulation of mitotic cell cycle], in Lung, Cell Line, Tumor (PMID 21840268)
- Caffeine inhibits the reaction [Hydroxyurea results in increased negative regulation of mitotic cell cycle], in HeLa Cells (PMID 21840268)
- Caffeine inhibits the reaction [Hydroxyurea results in increased negative regulation of mitotic cell cycle], in MCF-7 Cells (PMID 21840268)
- Caffeine inhibits the reaction [Hydroxyurea results in increased negative regulation of mitotic cell cycle], in Lung, Cell Line, Tumor (PMID 21840268)
- Hydroxyurea results in decreased negative regulation of mitotic cell cycle, in Blood, Cell Line, Tumor (PMID 1581893)
- Hydroxyurea results in increased negative regulation of mitotic cell cycle, in HL-60 Cells (PMID 25130544)
- Hydroxyurea results in increased negative regulation of mitotic cell cycle, in Lung, Cell Line, Tumor (PMID 21840268)
- Hydroxyurea results in increased negative regulation of mitotic cell cycle, in HeLa Cells (PMID 21840268)
- Hydroxyurea results in increased negative regulation of mitotic cell cycle, in MCF-7 Cells (PMID 21840268)
- Hydroxyurea affects reactive oxygen species metabolic process, in Neurons, Cell Line, Tumor (PMID 34748853)
- [Hydroxyurea affects reactive oxygen species metabolic process] which results in increased abundance of Reactive Oxygen Species, in Neurons, Cell Line, Tumor (PMID 34748853)
- Hydroxyurea results in decreased regulation of nucleus size, in Erythroid Precursor Cells, Cell Line, Tumor (PMID 9261566)
